Automatic matches of the figure's words to Homo sapiens gene names (unchecked): CGAS, TBK1, IRF3, IRF7, MYD88, TLR9, TLR3, TLR7

Caption: Nucleic acid-sensing innate immune signalingThe nucleic acid sensing system plays a fundamental role in anti-viral immunity. A cytosolic DNA sensor cGAS recognizes DNA from DNA viruses and generate the second messenger cGAMP, which activates STING located on the endoplasmic reticulum. TLR9 in the endosome also recognizes virus-derived DNA and transmits the downstream signal through the adaptor MyD88. Notably, DNA released from dying tumor cells is also incorporated into intratumoral DCs and activates them through STING and TLR9. TLR7 and TLR8 in the endosome recognize single-stranded RNA (ssRNA) from RNA virus and transmits the downstream signal through the adaptor MyD88, whereas TLR3 in the endosome recognizes double-stranded RNA (dsRNA) from RNA viruses and transmits the downstream signal through a different adaptor, TRIF/TICAM-1. Cytosolic RNA sensors, RIG-I-like receptors (RIG-I and MDA5), also recognize dsRNA and transmit the downstream signal though the adaptor IPS-1/MAVS. Engagement of all these nucleic acid sensors leads to the final common pathways: the TBK1-IRF3/7 pathway to the production of type I IFN (IFN-α/β) and the IKK-NF-κB pathway to the production of inflammatory cytokines such as TNF and IL-6. Whereas the cytosolic nucleic acid sensors are expressed broadly in numerous tissue types of both immune and non-immune origin, expression of the endosomal TLRs is largely restricted to antigen-presenting cells including monocytes, macrophages, DCs, and B cells. MyD88, myeloid differentiation primary response 88; TRIF, Toll-interleukin-1 receptor domain-containing adapter inducing interferon-β; TICAM-1, Toll-like receptor adaptor molecule 1; IPS-1, interferon-β promoter stimulator 1; MAVS, mitochondrial antiviral signaling; TBK1, TNAK-binding kinase 1; IRF, interferon regulatory factor; IKK, IκB kinase; NF-κB, nuclear factor-κB.
Paper: Intratumoral cancer immunotherapy exploiting anti-viral immunity. Norimitsu Kadowaki. J Clin Exp Hematop. 2022 Mar;62(1):1-8. PMC9010499, F2
Pathway figure: Intratumoral cancer immunotherapy exploiting anti-viral immunity
